probable transcriptional regulator (PA2551)

Organism: Pseudomonas aeruginosa PAO1
Location: Cytoplasmic
General function: regulation of transcription, DNA-templated
Specific function: sequence-specific DNA binding transcription factor activity

Gene Ontology
Function: sequence-specific DNA binding transcription factor activity
Process: regulation of transcription, DNA-templated